Positive Aspects of Oxidative Stress at Different Levels of the Human Body: A Review
Positive Aspects of Oxidative Stress at Different Levels of the Human Body: A Review. George Jîtcă, et al. Antioxidants (Basel). 2022 Mar;11(3):572. PMC8944834, F5

Mitochondrial dynamics through the 5′ adenosine monophosphate-activated protein kinase-peroxisome proliferator-activated receptor gamma coactivator 1-alpha (AMPK-PGC-1α) system, with increased expression of nuclear factor erythroid 1-related factor (Nrf-1), nuclear factor erythroid 1-related factor (Nrf-2), myocyte enhancer factor-2 (Mef2), and cAMP response element-binding protein (CREB). At the same time, in the AMPK pathway, an improvement in glycemic status can be observed, through translocation of glucose transporter GLUT4 in the cellular membrane. Regarding the immune system, reactive oxygen species (ROS) enhance the activity of mitogen-activated protein kinase (MAPK) and nuclear Factor kappa B (NF-kB), which further favors interleukin and cytokine secretion (IL-1β, IL-6, tumor necrosis factor, TNF).
